Homologous mammalian and fungal host-defense pathways that signal through prion conversion
Prion-Like Polymerization in Immunity and Inflammation. Xin Cai, et al. Cold Spring Harb Perspect Biol. 2017 Apr;9(4):a023580. PMC5378051, F3

Homologous mammalian and fungal host-defense pathways that signal through prion conversion. In mammals, receptors such as NLRP3 sense pathogen invasion or cell damage to rapidly convert its downstream apoptosis-associated speck-like protein (ASC) into its active prion form, which then leads to cytokine secretion and cell death to protect the host. A homologous pathway is present in filamentous fungi, where activated NWD2 receptor converts the HET-S/s protein into a prion to induce cell death. The fungal NWD2-HET-S/s pathway is remarkably similar to the mammalian NLRP3-ASC pathway in both function and domain organization, suggesting that signaling through self-perpetuating protein conformations for host defense and cell-fate determination is conserved from fungi to mammals.

Automatic matches of the figure's words to Homo sapiens gene names (unchecked): NLRP3, NWD2, PRD
